Grb2-Lab-Blnk complex, BCR stimulated
Organism: Mus musculus
Source: CORUM 5.0

Subunits:
1. Blnk
2. Grb2
3. Lat2